Relations of Homo sapiens LMBR1 in Comparative Toxicogenomics Database, through Pathway Commons

LMBR1 is affected by (-)-epigallocatechin 3-gallate [PMID 22079256]; 2,3,7,8-tetrachlorodibenzodioxine [PMID 17517823]; 2-methylcholine [PMID 21179406]; 2-palmitoylglycerol [PMID 37199045]; 4,4'-sulfonyldiphenol [PMID 31601247]; Copper [PMID 20971185]; Lactic Acid [PMID 30851411]; N(alpha)-methyl-L-tryptophan [PMID 31054353]; Salinomycin [PMID 19682730]; aristolochic acid A [PMID 33212167]; benzo[a]pyrene [PMID 20106945, 21632981]; copper(II) sulfate [PMID 19549813]; cyclosporin A [PMID 25562108]; doxorubicin [PMID 29803840]; ethanol [PMID 29432896]; ethyl methanesulfonate [PMID 23649840]; formaldehyde [PMID 23649840]; hydrogen peroxide [PMID 23410634]; malathion [PMID 37047231]; menadione [PMID 23410634]; methyl methanesulfonate [PMID 23649840]; nickel sulfate [PMID 22714537]; ozone [PMID 35430440]; paracetamol [PMID 22230336]; potassium chromate [PMID 22079256].
LMBR1 is affected by sodium arsenite [PMID 28589171]; tert-butyl hydroperoxide [PMID 23410634]; valproic acid [PMID 19101580, 23179753, 29154799].